Glycolysis in Methanocaldococcus jannaschii (strain ATCC 43067 / DSM 2661 / JAL-1 / JCM 10045 / NBRC 100440) (Methanococcus jannaschii)

Class: Carbohydrate degradation

Member: Bifunctional ADP-specific glucokinase/phosphofructokinase, gene pfkC (MJ1604), UniProt Q58999, EC 2.7.1.146, 2.7.1.147
  D-glucose + ADP = D-glucose 6-phosphate + AMP + H(+) [RHEA:11460]
  beta-D-fructose 6-phosphate + ADP = beta-D-fructose 1,6-bisphosphate + AMP + H(+) [RHEA:20105]
  Cofactors: Mg(2+)
  Location: Cytoplasm

Sub-pathway: D-glyceraldehyde 3-phosphate and glycerone phosphate from D-glucose
Step 2 of 4: Glucose-6-phosphate isomerase, gene pgi (MJ1605), UniProt Q59000, EC 5.3.1.9
  alpha-D-glucose 6-phosphate = beta-D-fructose 6-phosphate [RHEA:11816]
  Regulation: Competively inhibited by 6-phosphogluconate and erythrose 4-phosphate.
  Location: Cytoplasm
  Evidence for the pathway: by sequence model

Sub-pathway: D-glyceraldehyde 3-phosphate from glycerone phosphate
Step 1 of 1: Triosephosphate isomerase, gene tpiA (MJ1528), UniProt Q58923, EC 5.3.1.1
  D-glyceraldehyde 3-phosphate = dihydroxyacetone phosphate [RHEA:18585] PMID:17242514
  Location: Cytoplasm
  Evidence for the pathway: by sequence model

Sub-pathway: pyruvate from D-glyceraldehyde 3-phosphate
Step 1 of 5: Glyceraldehyde-3-phosphate dehydrogenase, gene gap (MJ1146), UniProt Q58546, EC 1.2.1.59
  D-glyceraldehyde 3-phosphate + phosphate + NADP(+) = (2R)-3-phospho-glyceroyl phosphate + NADPH + H(+) [RHEA:10296]
  D-glyceraldehyde 3-phosphate + phosphate + NAD(+) = (2R)-3-phospho-glyceroyl phosphate + NADH + H(+) [RHEA:10300]
  Location: Cytoplasm
Step 2 of 5: Phosphoglycerate kinase, gene pgk (MJ0641), UniProt Q58058, EC 2.7.2.3
  (2R)-3-phosphoglycerate + ATP = (2R)-3-phospho-glyceroyl phosphate + ADP [RHEA:14801]
  Location: Cytoplasm
Step 3 of 5: 2,3-bisphosphoglycerate-independent phosphoglycerate mutase 1, gene apgM1 (MJ1612), UniProt Q59007, EC 5.4.2.12
  (2R)-2-phosphoglycerate = (2R)-3-phosphoglycerate [RHEA:15901] PMID:12062435, PMID:12076796
  Cofactors: Mg(2+)
  Regulation: Inhibited to approximately 20% by EDTA.
  Evidence for the pathway: experimental (PMID:12076796)
Step 3 of 5: 2,3-bisphosphoglycerate-independent phosphoglycerate mutase 2, gene apgM2 (MJ0010), UniProt Q60326, EC 5.4.2.12
  (2R)-2-phosphoglycerate = (2R)-3-phosphoglycerate [RHEA:15901] PMID:12062435
Step 4 of 5: Enolase, gene eno (MJ0232), UniProt Q60173, EC 4.2.1.11
  (2R)-2-phosphoglycerate = phosphoenolpyruvate + H2O [RHEA:10164]
  Cofactors: Mg(2+)
  Regulation: The covalent binding to the substrate causes inactivation of the enzyme, and possibly serves as a signal for the export of the protein.
  Location: Cytoplasm. Secreted. Cell surface
  Evidence for the pathway: by sequence model
Step 5 of 5: Pyruvate kinase, gene MJ0108, UniProt Q57572, EC 2.7.1.40
  pyruvate + ATP = phosphoenolpyruvate + ADP + H(+) [RHEA:18157]
  Cofactors: Mg(2+), K(+)
